MNXR135379: reaction in the MetaNetX namespace

Reaction: AH2 (MNXM1102421) + (3Z)-Phycoerythrobilin (MNXM733864) = A (MNXM35) + (3Z)-Phycocyanobilin (MNXM733826)
Not balanced or not checked.

The same reaction in each source database:
- ModelSEED rxn06829: (3Z)-Phycocyanobilin + A = (3Z)-Phycoerythrobilin + AH2
